Pathway figure: Chronic activation of MUC1-C in wound repair promotes progression to cancer stem cells
Paper: Chronic activation of MUC1-C in wound repair promotes progression to cancer stem cells. Donald W. Kufe. J Cancer Metastasis Treat. ;8:12. PMC9083497, F5
Text mining of the figure suggests these Homo sapiens genes: CDH1, NANOG, E2F1, ARID1A, NOTCH1, STAT3, PBRM1, ARID2, BRD7
Text mining of the figure suggests these Mus musculus genes: Ezh2, Suz12, Eed, Cdh1, Nanog, E2f1, baf, Arid1a, Notch1, Stat3, Pbrm1, Arid2, Brd7

Caption: MUC1-C→E2F1 pathway intersects induction of PcG and TrxG complexes. A. The PcG/PRC2 components EZH2, SUZ12, and EED are activated by MUC1-C/E2F complexes. The binding of MUC1-C to EZH2 induces H3K27 trimethylation with the repression of CDH1 and other TSGs. MUC1-C→E2F1 signaling also activates the TrxG SWI/SNF (BAF, PBAF) chromatin remodeling complexes. MUC1-C associates with nuclear (i) BAF in inducing the NANOG pluripotency factor and the NOTCH1 stemness gene, and (ii) PBAF in activating NRF2 target genes that regulate redox balance. In doing so, MUC1-C→E2F1 signaling has the capacity to fine-tune the intersection of PcG and TrxG proteins in driving the CSC state. B. Formation of MUC1-C complexes with BAF and PBAF on specific target genes, such as NANOG (BioRender), has been detailed in recent publications[,,]. CSC: Cancer stem cell.
